MNXR116511: reaction in the MetaNetX namespace

Reaction: beta-D-Glcp-(1->6)-beta-D-Glcp + H2O = 2 D-glucose
Mass and charge balanced.
Compounds:
- beta-D-Glcp-(1->6)-beta-D-Glcp (MNXM1107960; chebi:71422), C12H22O11, charge 0, SMILES OC[C@H]1O[C@@H](OC[C@H]2O[C@@H](O)[C@H](O)[C@@H](O)[C@@H]2O)[C@H](O)[C@@H](O)[C@@H]1O
- H2O (WATER; mnx:WATER), H2O, charge 0, SMILES [H]O[H]
- D-glucose (MNXM1364061; chebi:4167), C6H12O6, charge 0, SMILES OC[C@H]1OC(O)[C@H](O)[C@@H](O)[C@@H]1O

The same reaction in each source database:
- MetaCyc RXN-10772: gentiobiose + H2O = 2 D-glucopyranose
- ModelSEED rxn47650: H2O + Gentiobiose = 2 D-Glucose
